Tprkb (MGI:MGI:1917036)
GO-CAM causal activity model. Organism: Mus musculus.

Annotated activities:
- Tprkb has protein kinase binding [PMID 12659830]